centanafadine
Type: synthetic organic, approved drug

Targets:
1. DAT [SLC6A3] (inhibitor, inhibition; pIC50 7.2; human; PMID 39952098)
2. NET [SLC6A2] (inhibitor, inhibition; pIC50 8.0; human; PMID 39952098)
3. SERT [SLC6A4] (inhibitor, inhibition; pIC50 7.1; human; PMID 39952098)